Organism: Pseudomonas aeruginosa PAO1
Location: Cytoplasmic
Specific function: N-acetyltransferase activity

Protein: probable acetyltransferase (PA2271)